Pathway figure: Myelin repair in Alzheimer’s disease: a review of biological pathways and potential therapeutics
Paper: Myelin repair in Alzheimer’s disease: a review of biological pathways and potential therapeutics. Lauren Rose Hirschfeld, et al. Transl Neurodegener. 2022;11:47. PMC9598036, F4
Automatic matches of the figure's words to Homo sapiens gene names (unchecked): BDNF, LINGO1, LRP1, APOE, MTOR, NOTCH1, ARG1, TREM2, ABCA1, GAS6, CSF1R, BACE1, NRG1, HES5, FYN, ITGB1
Automatic matches of the figure's words to Mus musculus gene names (unchecked): Bdnf, Lingo1, Lrp1, Apoe, Mtor, Notch1, Arg1, Trem2, Abca1, Gas6, Csf1r, H1, Bace1, Nrg1, Hes5, Fyn, Itgb1

Caption: Organization of gene and pathway targets as described within the scope of this review based on their impact on OPC proliferation, OL differentiation/maturation, and/or myelination
